MNXR195843: reaction in the MetaNetX namespace

Reaction: 2-Hydroxy-4-(1-oxo-1,3-dihydro-2H-inden-2-ylidene)-but-2-enoic acid (MNXM1371592) = 3,4-dihydroxyfluorene (MNXM5497) + O2 (MNXM735438)
Mass and charge balanced.
Compounds:
- 2-Hydroxy-4-(1-oxo-1,3-dihydro-2H-inden-2-ylidene)-but-2-enoic acid (MNXM1371592; keggC:C07718), C13H10O4, charge 0, SMILES O=C(O)/C(O)=C/C=C1\C(=O)CC2=CC=CC=C21
- 3,4-dihydroxyfluorene (MNXM5497; chebi:28752), C13H10O2, charge 0, SMILES OC1=CC=C2CC3=CC=CC=C3C2=C1O
- O2 (MNXM735438; chebi:15379), O2, charge 0, SMILES O=O
EC numbers: 1.13.11.-

The same reaction in each source database:
- KEGG R05410: 3,4-Dihydroxyfluorene + Oxygen <=> 2-Hydroxy-4-(1-oxo-1,3-dihydro-2H-inden-2-ylidene)-but-2-enoic acid
